Organism: Staphylococcus aureus (strain bovine RF122 / ET3-1)

Sub-pathway: L-glutamate from L-proline
Step 2 of 2: 1-pyrroline-5-carboxylate dehydrogenase, gene rocA (SAB2428c), UniProt Q2YWA6, EC 1.2.1.88
  L-glutamate 5-semialdehyde + NAD(+) + H2O = L-glutamate + NADH + 2 H(+) [RHEA:30235]
  Evidence for the pathway: by sequence model

Pathway: L-proline degradation into L-glutamate (amino-acid degradation) in Staphylococcus aureus (strain bovine RF122 / ET3-1).
